#  γ-glutamyl-γ-aminobutyraldehyde dehydrogenase 	 (Gamma-glutamyl-gamma-aminobutyraldehyde dehydrogenase, puuC, UniProt P23883)

Organism: Escherichia coli K-12
EC: 1.2.1.5

## Reactions catalysed
4-(γ-glutamylamino)butanal + Water + NADP => 4-(Glutamylamino) butanoate + 2 Hydrogen Ion + NADPH
γ-Glutamyl-γ-butyraldehyde + NADP + Water => γ-glutamyl-γ-aminobutyrate + NADPH + 2 Hydrogen Ion

## Function
Involved in oxidoreductase activity. Involved in the breakdown of putrescine. Was previously shown to have a weak but measurable ALDH enzyme activity that prefers NADP over NAD as coenzyme.